Reaction: cis-2-enoyl-CoA (MNXM46924) + H2O (WATER) = a (3R)-3-hydroxyacyl-CoA (MNXM731619)
Not balanced or not checked.
Compounds:
- cis-2-enoyl-CoA (MNXM46924; chebi:27803), C24H37N7O17P3S*, charge 0, SMILES [*]/C=C\C(=O)SCCNC(=O)CCNC(=O)[C@H](O)C(C)(C)COP(=O)(O)OP(=O)(O)OC[C@H]1O[C@@H](N2C=NC3=C2N=CN=C3N)[C@H](O)[C@@H]1OP(=O)(O)O
- H2O (WATER; mnx:WATER), H2O, charge 0, SMILES [H]O[H]
- a (3R)-3-hydroxyacyl-CoA (MNXM731619; chebi:57319), C24H35N7O18P3S*, charge -4, SMILES [*][C@@H](O)CC(=O)SCCNC(=O)CCNC(=O)[C@H](O)C(C)(C)COP(=O)([O-])OP(=O)([O-])OC[C@H]1O[C@@H](N2C=NC3=C2N=CN=C3N)[C@H](O)[C@@H]1OP(=O)([O-])[O-]

The same reaction in each source database:
- ModelSEED: (R)-3-Hydroxyacyl-CoA = H2O + cis-2,3-Dehydroacyl-CoA

Names: (3R)-3-Hydroxyacyl-CoA hydro-lyase; R03224; enoyl-CoA hydratase
EC numbers: 4.2.1.17 (enoyl-CoA hydratase)
Source identifiers: ModelSEED rxn06347
MetaNetX MNXR148062
